succinylarginine dihydrolase
KEGG ortholog K01484
Symbol: astB
EC: 3.5.3.23

## Reactions catalysed
- N2-Succinyl-L-arginine + 2 H2O <=> N2-Succinyl-L-ornithine + CO2 + 2 Ammonia (R04189)

## Pathways
- Arginine and proline metabolism (map00330)
- Metabolic pathways (map01100)

## Modules
- Arginine succinyltransferase pathway, arginine => glutamate (M00879)

## Functional classification
- Enzymes > 3. Hydrolases > 3.5  Acting on carbon-nitrogen bonds, other than peptide bonds > 3.5.3  In linear amidines > 3.5.3.23  N-succinylarginine dihydrolase

## Genes in model organisms
- Escherichia coli K-12 MG1655: astB
- Pseudomonas aeruginosa PAO1: aruB

## Cross-references
- COG: COG3724
- GO: 0009015

## References
- Itoh Y. Cloning and characterization of the aru genes encoding enzymes of the catabolic arginine succinyltransferase pathway in Pseudomonas aeruginosa. J Bacteriol 179:7280-90 (1997) PMID:9393691
